MNXR149373: loganate:oxygen oxidoreductase (ring cleaving)

Reaction: 2 H(+) + loganate + O2 + NADPH = Secologanate + NADP(+) + 2 H2O
Mass and charge balanced.
Compounds:
- H(+) (MNXM1; mnx:PROTON), H, charge 1, SMILES [H+]
- loganate (MNXM2252; chebi:18052), C16H23O10, charge -1, SMILES C[C@@H]1[C@H]2[C@H](O[C@@H]3O[C@H](CO)[C@@H](O)[C@H](O)[C@H]3O)OC=C(C(=O)[O-])[C@H]2C[C@@H]1O
- O2 (MNXM735438; chebi:15379), O2, charge 0, SMILES O=O
- NADPH (MNXM738702; chebi:57783), C21H26N7O17P3, charge -4, SMILES NC(=O)C1=CN([C@@H]2O[C@H](COP(=O)([O-])OP(=O)([O-])OC[C@H]3O[C@@H](N4C=NC5=C4N=CN=C5N)[C@H](OP(=O)([O-])[O-])[C@@H]3O)[C@@H](O)[C@H]2O)C=CC1
- Secologanate (MNXM5297; chebi:9075), C16H22O10, charge 0, SMILES C=C[C@H]1[C@H](O[C@@H]2O[C@H](CO)[C@@H](O)[C@H](O)[C@H]2O)OC=C(C(=O)O)[C@H]1CC=O
- NADP(+) (MNXM5; chebi:58349), C21H25N7O17P3, charge -3, SMILES NC(=O)C1=CC=C[N+]([C@@H]2O[C@H](COP(=O)([O-])OP(=O)([O-])OC[C@H]3O[C@@H](N4C=NC5=C4N=CN=C5N)[C@H](OP(=O)([O-])[O-])[C@@H]3O)[C@@H](O)[C@H]2O)=C1
- H2O (WATER; mnx:WATER), H2O, charge 0, SMILES [H]O[H]
EC numbers: 1.3.3.9 (Transferred entry: 1.14.19.62)

The same reaction in each source database:
- ModelSEED rxn04066 (loganate:oxygen oxidoreductase (ring cleaving); R05833): NADPH + O2 + H+ + Loganate = 2 H2O + NADP + Secologanate
